A lipid-related gene of Mus musculus (LIPID MAPS Proteome Database).

EC Number: 2.4.1.102
Catalytic Activity: UDP-N-acetyl-D-glucosamine + beta-D- galactosyl-1,3-N-acetyl-D-galactosaminyl-R = UDP + beta-D- galactosyl-1,3-(N-acetyl-beta-D-glucosaminyl-1,6)-N-acetyl-D- galactosaminyl-R.
Catalytic Activity: UDP-N-acetyl-D-glucosamine + beta-D- galactosyl-1,4-N-acetyl-D-glucosaminyl-R = UDP + N-acetyl-beta-D- glucosaminyl-1,6-beta-D-galactosyl-1,4-N-acetyl-D-glucosaminyl-R.
Function: Glycosyltransferase that can synthesize all known mucin beta 6 N-acetylglucosaminides. Mediates core 2 and core 4 O-glycan branching, 2 important steps in mucin-type biosynthesis. Has also I-branching enzyme activity by converting linear into branched poly-N-acetyllactosaminoglycans, leading to introduce the blood group I antigen during embryonic development (By similarity). {ECO:0000250}.
Pathway: Protein modification; protein glycosylation.
Ptm: N-glycosylated. {ECO:0000250}.
Similarity: Belongs to the glycosyltransferase 14 family. {ECO:0000305}.
Subcellular Location: Golgi apparatus membrane {ECO:0000250}; Single-pass type II membrane protein {ECO:0000250}.
KEGG pathways: Metabolic pathways; Mucin type O-Glycan biosynthesis
GO function: acetylgalactosaminyl-O-glycosyl-glycoprotein beta-1,6-N-acetylglucosaminyltransferase activity (IMP); beta-1,3-galactosyl-O-glycosyl-glycoprotein beta-1,6-N-acetylglucosaminyltransferase activity (IEA); N-acetyllactosaminide beta-1,6-N-acetylglucosaminyltransferase activity (IEA)
GO process: immunoglobulin production in mucosal tissue (IMP); intestinal absorption (IMP); kidney morphogenesis (IGI); protein glycosylation (IEA); tissue morphogenesis (IGI)
GO component: extracellular vesicular exosome (IEA); Golgi apparatus (IEA); integral component of membrane (IEA)
Domains: Glycosyl transferase, family 14

The entry described above is Gcnt3, glucosaminyl (N-acetyl) transferase 3, mucin type (Mus musculus).